A lipid-related gene of Arabidopsis thaliana (LIPID MAPS Proteome Database).

EC Number: 1.14.-.-
Summary: Encodes a protein with C22-sterol desaturase activity. The enzyme was shown to catalyze in the presence of NADPH the conversion of β-sitosterol to stigmasterol, but not that of 24-epi-campesterol to brassicasterol (unlike CYP710A2).
Biophysicochemical Properties: Kinetic parameters: KM=1 uM for beta-sisterol {ECO:0000269 PubMed:16531502};
Cofactor: Name=heme; Xref=ChEBI:CHEBI:30413; Evidence={ECO:0000250};
Disruption Phenotype: No visible phenotype under normal growth condition, but upon infection with P.syringae, no accumulation of stigmasterol and increased resistance to the pathogen. {ECO:0000269 PubMed:20444228}.
Function: Required to form the C-22 double bond in the sterol side chain. Possesses in vitro C-22 desaturase activity toward beta- sitosterol and produces stigmasterol. {ECO:0000269 PubMed:16531502, ECO:0000269 PubMed:17909855, ECO:0000269 PubMed:20444228}.
Induction: By infection with Pseudomonas syringae. {ECO:0000269 PubMed:20444228}.
Pathway: Steroid biosynthesis; sterol biosynthesis.
Similarity: Belongs to the cytochrome P450 family. {ECO:0000305}.
Subcellular Location: Membrane {ECO:0000305}; Single-pass membrane protein {ECO:0000305}.
Tissue Specificity: Expressed in the vascular tissues of roots, shoots and leaves. Expressed in root tips and sepals. {ECO:0000269 PubMed:16531502}.
KEGG pathways: Biosynthesis of secondary metabolites; Steroid biosynthesis
BioCyc pathways: plant sterol biosynthesis
GO function: C-22 sterol desaturase activity (IDA); heme binding (IEA); iron ion binding (IEA); monooxygenase activity (IEA)
GO process: sterol biosynthetic process (IEA)
GO component: integral component of membrane (IEA)
Domains: Cytochrome P450; Cytochrome P450, E-class, group I; Cytochrome P450, conserved site

Together, these records describe CYP710A1, cytochrome P450 710A1 (Arabidopsis thaliana).